# RELA (RELA proto-oncogene, NF-kB subunit) (part 7 of 7)

Organism: Homo sapiens
Source: CollecTRI2
Regulator class: DNA-binding transcription factor
Content: signed links from curated resources and from text mining of abstracts (ExTRI2); counts in brackets are statements of an increase or a decrease

Repressed targets, continued:
- MUC17: ExTRI2, TRRUST (0 up, 2 down); PMID 16737958, 36778111
- KCNN3: ExTRI2 (0 up, 2 down); PMID 31415760
- P4HB: ExTRI2; PMID 30968152
- DLG4: ExTRI2; PMID 21471377, 32492450
- TYRO3: ExTRI2; PMID 30429374
- HOXA1: ExTRI2; PMID 31934137
- BMP4: ExTRI2, GOA, SIGNOR (1 up, 7 down); PMID 17350185, 18942118
- IL33R: ExTRI2; PMID 31812341
- HUWE1: ExTRI2 (1 up, 1 down); PMID 36120949, 33496741
- CD82: ExTRI2; PMID 34503110
- NKIRAS2: ExTRI2 (1 up, 2 down); PMID 30684592, 30078007, 20351193, 19843862
- CYP2A13: ExTRI2 (1 up, 2 down); PMID 36583631, 23884085, 30478833
- BMPER: ExTRI2; PMID 21900199
- RHO: ExTRI2 (1 up, 1 down); PMID 31935734, 25048039
- NSD1: ExTRI2; PMID 25611383
- CD4: ExTRI2 (0 up, 2 down); PMID 21666058
- SRI: ExTRI2; PMID 33930463
- SMOC2: ExTRI2 (1 up, 1 down); PMID 25915847, 33835671
- SCN5A: ExTRI2; PMID 33911193
- MIR3178: ExTRI2; PMID 27493095
- HNF1B: ExTRI2 (1 up, 1 down); PMID 26030369, 28285191
- MYO10: ExTRI2; PMID 25749519
- ITGA5: ExTRI2; PMID 29237383
- HSF1: ExTRI2 (1 up, 2 down); PMID 22490544, 9632711, 14502236
- OGN: ExTRI2 (1 up, 1 down); PMID 27721232, 26885118, 32922434, 12221085
- CYP2D6: ExTRI2; PMID 37833431
- APH1A: ExTRI2; PMID 22654105
- MIR558: ExTRI2; PMID 23611898
- HHLA2: ExTRI2; PMID 37210768
- COL17A1 (collagen type XVII alpha 1 chain): ExTRI2; PMID 28351660
- LTBR (lymphotoxin beta receptor): ExTRI2 (2 up, 2 down); PMID 25369740, 31065023, 33194960, 27182285
- ELAVL1: ExTRI2 (3 up, 1 down); PMID 29285201, 37667861, 18824170
- DEPTOR: ExTRI2 (0 up, 4 down); PMID 27179948, 27373382
- SP1: NTNU Curated; PMID 18769160
- GPX1: ExTRI2 (2 up, 4 down); PMID 31032363, 25356106, 26782341, 21544513, 37047782
- OPRM1: ExTRI2 (2 up, 1 down); PMID 23485395, 16299031
- TGFBI: ExTRI2 (1 up, 1 down); PMID 20863486, 35267594
- MIR34C: ExTRI2 (1 up, 1 down); PMID 32682816, 28130056
- RNGTT: ExTRI2; PMID 21237253
- CBLB: ExTRI2; PMID 29972257
- MALT1: ExTRI2 (0 up, 3 down); PMID 33482470
- IFIH1: ExTRI2 (1 up, 1 down); PMID 35891444
- TJP2: ExTRI2; PMID 37761113
- ECM1 (extracellular matrix protein 1): ExTRI2 (1 up, 1 down); PMID 36145166
- FGF21: ExTRI2 (3 up, 2 down); PMID 31648561, 29699061, 35293599, 32736697
- GDNF: ExTRI2 (1 up, 3 down); PMID 33314792, 11072069, 17982885, 23301037
- FCGR2A: ExTRI2; PMID 35739102
- SPIC: ExTRI2 (1 up, 1 down); PMID 32610126
- CTSK: ExTRI2 (1 up, 1 down); PMID 35702106, 15381721
- MIR133B: ExTRI2; PMID 26840046
- CA9: ExTRI2 (2 up, 4 down); PMID 27431580, 29248440, 17912235, 34034094, 36707625, 28929255
- DDIT3: ExTRI2, NTNU Curated (2 up, 10 down); PMID 11360202, 17927985, 20424162, 30770792, 17912235, 21667023, 37858840, 12640121 and 3 more
- PGR: ExTRI2, TRRUST, DoRothEA_A (3 up, 4 down); PMID 8626413, 16339279, 27500900
- NCOR1: ExTRI2, TRRUST; PMID 17876798
- MSH2: ExTRI2; PMID 27261510
- RNF187: ExTRI2 (1 up, 1 down); PMID 27259582
- TFAP2A: ExTRI2 (1 up, 1 down); PMID 36789977, 24569592
- MC1R: ExTRI2; PMID 24701351
- PIN1 (peptidylprolyl cis/trans isomerase, NIMA-interacting 1): ExTRI2, GEREDB; PMID 16950761, 22249250
- PXN: ExTRI2 (1 up, 1 down); PMID 25873394, 26940200
- TET2: ExTRI2; PMID 28785073
- PDGFD: ExTRI2 (0 up, 5 down); PMID 19843519, 20617571
- NME2: ExTRI2 (0 up, 2 down); PMID 25906011
- AQP11: ExTRI2; PMID 27763558
- ITCH: ExTRI2 (1 up, 2 down); PMID 28298321, 23782702, 25815880, 28439030
- TOP2A: ExTRI2 (0 up, 2 down); PMID 31186688, 36799490
- LRRFIP1: ExTRI2 (1 up, 1 down); PMID 33882503, 19559015
- PSEN2: ExTRI2; PMID 22654105, 27177724
- SMURF2: ExTRI2 (1 up, 2 down); PMID 27105133, 23690607, 22330342, 32391436
- CD27: ExTRI2; PMID 35021606, 19723087
- RBP4: ExTRI2; PMID 23460908
- GFI1: ExTRI2; PMID 33157351
- APOC3 (apolipoprotein C3): ExTRI2 (2 up, 3 down); PMID 16771709, 8036173, 11229886, 31912930, 37902017
- MIR23B: ExTRI2 (0 up, 2 down); PMID 28035060
- MMP10: ExTRI2; PMID 20064247
- BCL6: ExTRI2 (1 up, 1 down); PMID 17785208, 17785200, 25244079, 34910106, 25280001
- GJA1: ExTRI2 (6 up, 5 down); PMID 22564436, 18297686, 32176265, 20110337, 25342173, 16958087, 24371460, 31110245 and 3 more
- TCF4 (transcription factor 4): ExTRI2; PMID 37185280
- PDE3B: ExTRI2 (0 up, 2 down); PMID 26038580
- NAIP: ExTRI2; PMID 20044205, 24970592
- GPD1L: ExTRI2; PMID 25341039
- RNF11 (ring finger protein 11): ExTRI2; PMID 22684508
- SLCO1A2: ExTRI2 (0 up, 3 down); PMID 29549185
- MIR10A: ExTRI2 (2 up, 1 down); PMID 20118242, 31353963
- EIF4EBP1: ExTRI2; PMID 29913235, 16928772, 21799944
- SYNPO: ExTRI2; PMID 31811410
- HHEX: ExTRI2; PMID 14645512
- HRH4: ExTRI2; PMID 20008488
- SLC18A3: ExTRI2; PMID 34354132
- TGFBR2: ExTRI2 (2 up, 6 down); PMID 28275800, 28922909, 18053089, 17763417, 34889901
- GCK: ExTRI2; PMID 31095939
- C6orf89: ExTRI2; PMID 35488871
- CYP4F11: ExTRI2 (0 up, 5 down); PMID 22011441, 33310663
- OCLN: ExTRI2 (8 up, 10 down); PMID 32835592, 32795848, 11432982, 33324396, 22135309, 21480332, 19128033, 34085161 and 13 more
- HCAR3: ExTRI2; PMID 16081638
- TNIP2: ExTRI2 (0 up, 4 down); PMID 15297189, 26928365, 35433535
- PLN: ExTRI2; PMID 23913709
- NR1D2: ExTRI2; PMID 30366905
- KLF5: ExTRI2; PMID 30879099, 16102021
- WNT4: ExTRI2; PMID 19732466, 37980502
- MIR448: ExTRI2 (1 up, 2 down); PMID 33108349, 28342869, 20798686
- RECK: ExTRI2 (0 up, 3 down); PMID 31862399, 26026961, 37830075
- BLVRA: NTNU Curated; PMID 20410444
- ABCB11: ExTRI2; PMID 26867564
- REPS2: TRRUST; PMID 15184881
- HDAC9: ExTRI2 (1 up, 1 down); PMID 25661379, 26776669
- PLAT: ExTRI2 (2 up, 4 down); PMID 16879221, 18502475, 15207722, 15254653
- UBE2C: ExTRI2 (1 up, 1 down); PMID 29268240
- CIDEA: ExTRI2; PMID 27551468, 18607384
- SLC6A2 (solute carrier family 6 member 2): ExTRI2; PMID 22407736
- MAP3K1: ExTRI2 (0 up, 2 down); PMID 19723087, 33194960
- CBS: ExTRI2 (1 up, 1 down); PMID 23249427, 30722010
- ACSL4: ExTRI2 (1 up, 1 down); PMID 38056575, 38034017
- GRK5: ExTRI2; PMID 22389501, 30662593, 23485819
- MIR96: ExTRI2; PMID 25742700
- ARRB2: ExTRI2; PMID 34194560
- TRIM44: ExTRI2; PMID 34411455
- CASC2: ExTRI2; PMID 35145900
- SLC12A5: ExTRI2; PMID 27818163
- ST6GAL2: ExTRI2; PMID 19768537
- TIMP4: ExTRI2; PMID 33995548
- EFEMP1: ExTRI2 (3 up, 1 down); PMID 32707048, 25987128, 28414309
- CLDN5: ExTRI2, NTNU Curated (0 up, 4 down); PMID 22138107
- BLNK: ExTRI2; PMID 18245482, 29144032
- EPO: ExTRI2 (4 up, 7 down); PMID 12482504, 12223449, 16684536, 17998055, 28744650, 23533599, 30108502, 15468961 and 1 more
- LDLR: ExTRI2 (1 up, 4 down); PMID 33760160, 29262615, 31095939, 25142612, 24594319, 32685494
- PARP10 (poly(ADP-ribose) polymerase family member 10): ExTRI2; PMID 32060423
- CETP: ExTRI2 (1 up, 1 down); PMID 22056562
- KCNB1: ExTRI2; PMID 26405173, 10980613
- CSNK1A1: ExTRI2; PMID 33145778
- MAP2K7 (mitogen-activated protein kinase kinase 7): ExTRI2 (1 up, 2 down); PMID 14743220, 34236649, 16267788, 29045468
- WTAP: ExTRI2; PMID 34329695
- SOCS1: ExTRI2 (7 up, 7 down); PMID 21593151, 36832783, 30075008, 34986898, 29079998, 21806946, 32614806, 31208297 and 5 more
- MIR223: ExTRI2 (1 up, 1 down); PMID 28295449, 26552919
- DIO1: ExTRI2 (1 up, 5 down); PMID 25944909, 10930442, 26996367
- MIR590: ExTRI2 (0 up, 2 down); PMID 30387173
- CFH: ExTRI2 (0 up, 3 down); PMID 19540598, 18801740, 22302353, 25805734
- FOXD3: ExTRI2 (0 up, 2 down); PMID 19666576, 19901553
- CYP2E1: ExTRI2, TRRUST, GEREDB (1 up, 2 down); PMID 19928584, 19002106, 19275551, 36997055
- MEF2C: ExTRI2; PMID 29320732
- TRIB1: ExTRI2 (1 up, 3 down); PMID 20018842, 16614379, 35792272
- DUSP6: ExTRI2; PMID 22178882
- CBL: ExTRI2 (1 up, 1 down); PMID 36961449, 20011623
- IRF3: ExTRI2 (1 up, 1 down); PMID 34350857, 17468758
- WT1: ExTRI2, TRRUST, DoRothEA_A (5 up, 3 down); PMID 11243407, 9572484, 35306537, 23142971, 23437124
- NR1I2: ExTRI2, GEREDB (0 up, 9 down); PMID 16608838, 19505191, 34217990, 30848264, 31490979, 18334180, 35280431, 31280915 and 2 more
- HOXA-AS2: ExTRI2; PMID 30658190
- ANKRD1: ExTRI2 (2 up, 1 down); PMID 22085644, 15805281
- IGFBP6: ExTRI2 (0 up, 2 down); PMID 18982452
- TNFRSF14 (TNF receptor superfamily member 14): ExTRI2 (0 up, 2 down); PMID 12615723
- TIMP3: ExTRI2 (0 up, 2 down); PMID 29467412
- LTC4S: ExTRI2, TRRUST (0 up, 3 down); PMID 12574384, 16980379
- PPARG: ExTRI2, NTNU Curated (8 up, 19 down); PMID 12732648, 31953228, 16155293, 14646597, 38201894, 18422969, 22056382, 30530769 and 19 more
- CD7: ExTRI2 (2 up, 1 down); PMID 18355446, 19937140
- TNFRSF10D: ExTRI2; PMID 17257681
- MGP (matrix Gla protein): ExTRI2 (0 up, 5 down); PMID 22796540, 32979364
- MIR144: ExTRI2; PMID 32492291
- SHBG: ExTRI2; PMID 22301786
- HLF: ExTRI2; PMID 32289442
- DNAH8: ExTRI2 (4 up, 4 down); PMID 18348163, 31393950, 22271589, 31502430, 24819540, 12957788, 27501354
- ADAMTS18 (ADAM metallopeptidase with thrombospondin type 1 motif 18): ExTRI2; PMID 33997938, 28503860
- SLC29A2 (solute carrier family 29 member 2): ExTRI2; PMID 23590299
- SMAD1: ExTRI2; PMID 20006586
- P4HA1: ExTRI2 (0 up, 2 down); PMID 27120457
- PSENEN: ExTRI2 (0 up, 3 down); PMID 29899688, 22654105
- PPP6C: ExTRI2; PMID 26138368
- GNRH2: ExTRI2, TRRUST; PMID 17451432
- IGF1: ExTRI2, NTNU Curated (0 up, 3 down); PMID 18719026, 21592969
- MIR320A (microRNA 320a): ExTRI2 (1 up, 1 down); PMID 29062067, 32098696
- HOOK3: ExTRI2; PMID 36974922
- STEAP2: ExTRI2; PMID 25371717
- RXRA: ExTRI2 (2 up, 1 down); PMID 26898458, 18334180
- NFE2L2: ExTRI2 (6 up, 6 down); PMID 33461143, 33162888, 20011043, 18241676, 36786954, 32745764, 23077289, 34764818 and 4 more
- ADRA1A: ExTRI2 (0 up, 2 down); PMID 18028103
- FOXO1: ExTRI2 (1 up, 3 down); PMID 31095939, 22312433, 36929740, 26153519, 26700816
- MIRLET7I: ExTRI2; PMID 17660297
- SREBF1: ExTRI2 (1 up, 1 down); PMID 20156456, 28123944
- BAX (BCL2 associated X, apoptosis regulator): ExTRI2, TRRUST, DoRothEA_A (7 up, 12 down); PMID 18158998, 20056115, 32268166, 27878697, 19167456, 18034190, 25563365, 15613549 and 11 more
- VPREB1: ExTRI2; PMID 11279141
- TAS2R14: ExTRI2; PMID 17641275
- GSK3B: ExTRI2 (1 up, 2 down); PMID 22290291, 33648290, 27302922, 29706964, 19779850
- AQP3: ExTRI2 (3 up, 3 down); PMID 29038361, 32774435, 29129744, 27763558, 19619514
- CYP11A1: ExTRI2; PMID 24570488
- LINC00526: ExTRI2; PMID 31240814

Targets with no sign in the literature, given a positive sign by the database's default rules (399):
- ABCB7: ExTRI2; PMID 7715387
- ABCG1: ExTRI2; PMID 31003090
- ACKR1: ExTRI2; PMID 37153544
- ACLY: ExTRI2; PMID 36121916
- ACO2: ExTRI2; PMID 28400269
- ACTR2 (actin related protein 2): ExTRI2; PMID 33385400
- ADAMDEC1: ExTRI2; PMID 30352365
- ADAMTS9: ExTRI2; PMID 25760020
- AKAP4: ExTRI2; PMID 27158351
- ALDH1A3: ExTRI2; PMID 36980923
- ALDH3A1: ExTRI2; PMID 10591537
- AMIGO2: HTRI; PMID 18226221
- AMOTL1: ExTRI2; PMID 23793505
- ANO1: ExTRI2; PMID 25770012
- APOL1: ExTRI2; PMID 25100047
- ARID2: ExTRI2; PMID 33090288
- ARL6IP5: ExTRI2; PMID 24628733
- ASIC1: ExTRI2; PMID 32783140
- ATF1: ExTRI2; PMID 24763556
- ATRAID: ExTRI2; PMID 17387583
- ATXN7: ExTRI2; PMID 38216551
- AUH: ExTRI2; PMID 25280001
- AURKA: ExTRI2; PMID 23764397
- BAG1: ExTRI2; PMID 11861406
- BCAT1 (branched chain amino acid transaminase 1): ExTRI2; PMID 23764397
- BCL10: ExTRI2; PMID 22579587
- BCR: ExTRI2; PMID 10811867
- BHLHE40: HTRI; PMID 20018891
- BLCAP (BLCAP apoptosis inducing factor): ExTRI2; PMID 29655784
- BMF: ExTRI2; PMID 27524613
- BSND: ExTRI2; PMID 29659505
- BST1: ExTRI2; PMID 9030974
- BTF3P11: ExTRI2; PMID 19728335
- BUB1B: ExTRI2; PMID 23764397
- BUB3: ExTRI2; PMID 12242018
- C1QTNF3: ExTRI2; PMID 35196182
- C5: ExTRI2; PMID 20502630
- CA2: ExTRI2; PMID 26506913
- CAB39: ExTRI2; PMID 28208713
- CACNB3: ExTRI2; PMID 26405173
- CALM1: ExTRI2; PMID 32114412
- CAMK2D: ExTRI2; PMID 23616565
- CAMK2G: ExTRI2; PMID 33369192
- CARM1: TRRUST; PMID 20462455
- CCK: TRRUST; PMID 11022044
- CCL26: ExTRI2; PMID 35537355
- CCN1: HTRI; PMID 20018891
- CCNG2: ExTRI2; PMID 25359525, 16497877
- CCS: ExTRI2; PMID 32114412
- CD19: ExTRI2; PMID 23499737
- CD2: ExTRI2; PMID 11046028
- CD24 (CD24 molecule): ExTRI2; PMID 23300877, 30726934, 36138855
- CD28: ExTRI2, TRRUST; PMID 16365455, 35625673, 20520640, 12896977
- CD3G: ExTRI2; PMID 15879122
- CD79B: ExTRI2; PMID 29891112
- CDCA7: ExTRI2; PMID 34339079
- CDK8: ExTRI2; PMID 31945608
- CDKN3 (cyclin dependent kinase inhibitor 3): ExTRI2; PMID 19728335
- CEACAM3: ExTRI2; PMID 17687334, 26566868
- CHAT: TFactS
- CHD1L: ExTRI2; PMID 34588420
- CHEK1: ExTRI2; PMID 23764397
- CHIAP1: ExTRI2; PMID 12414938
- CISD2 (CDGSH iron sulfur domain 2): ExTRI2; PMID 33062068
- CLDN18 (claudin 18): ExTRI2; PMID 20554518
- CNKSR1: ExTRI2; PMID 20383191
- COL3A1: ExTRI2; PMID 26453978
- COL6A1 (collagen type VI alpha 1 chain): ExTRI2; PMID 33609307
- CREM: ExTRI2; PMID 12706857
- CRIM1: ExTRI2; PMID 32697067
- CRTAC1: ExTRI2; PMID 31999475
- CRTC2: ExTRI2; PMID 36445360
- CS: ExTRI2; PMID 21984552
- CSNK2A1: ExTRI2, TRRUST; PMID 19027835, 29085386
- CTDSP1: ExTRI2; PMID 10967134
- CTSG: ExTRI2; PMID 32813288
- CTSZ: ExTRI2; PMID 31090199
- CUL4B: ExTRI2; PMID 29377600
- CYP17A1 (cytochrome P450 family 17 subfamily A member 1): ExTRI2; PMID 15024051
- CYP27B1: ExTRI2, TRRUST; PMID 19928584, 19275551
- CYP4F2: ExTRI2; PMID 18235092
- DACH1: ExTRI2; PMID 27110300
- DAD1: ExTRI2; PMID 15342391, 10962577
- DBI: ExTRI2; PMID 20345851
- DCK: ExTRI2; PMID 30158986
- DCLK1: NTNU Curated; PMID 18230685
- DEFB131A: GOA
- DGKK: ExTRI2; PMID 36959535
- DIABLO: ExTRI2; PMID 30016782
- DLK1: ExTRI2; PMID 25893293
- DNM1L: ExTRI2; PMID 24610934
- DNM3: ExTRI2; PMID 27837435
- DPYSL3: ExTRI2; PMID 29601651
- DROSHA: ExTRI2; PMID 20433755
- DSC3: ExTRI2; PMID 23652796
- DUOX1: ExTRI2; PMID 34848989
- DVL1: ExTRI2; PMID 30041403
- E2F6: ExTRI2; PMID 31508283
- E2F7: ExTRI2; PMID 20003503
- EFNA5 (ephrin A5): ExTRI2; PMID 26777211
- EIF5A: NTNU Curated; PMID 24491565
- EP300: ExTRI2; PMID 19502793
- EPHA8: ExTRI2; PMID 19843184
- EPHB4 (EPH receptor B4): ExTRI2; PMID 34539874
- EPHX2: ExTRI2; PMID 29295935, 12466973
- EPS8: ExTRI2; PMID 31497346
- ERAP1: ExTRI2, TRRUST; PMID 20103633
- ERCC1: ExTRI2; PMID 36799490
- ERLIN1: ExTRI2; PMID 33385400
- ERMP1: ExTRI2; PMID 38182069
- ERVW-1: ExTRI2; PMID 17258784
- F8: TRRUST; PMID 10959692
- FABP3 (fatty acid binding protein 3): ExTRI2; PMID 36358633
- FADS2: ExTRI2; PMID 36358633
- FAIM: ExTRI2; PMID 22719951
- FAP: ExTRI2; PMID 34035230
- FBN1: ExTRI2; PMID 25844669
- FBXO10: ExTRI2; PMID 21252908
- FDFT1: ExTRI2; PMID 36358633
- FERMT2: ExTRI2; PMID 32194307
- FGF7 (fibroblast growth factor 7): ExTRI2, TRRUST; PMID 9869450
- FHL3: ExTRI2; PMID 25659096
- FIRRE: ExTRI2; PMID 28993514
- FN3K: ExTRI2; PMID 16037310
- FN3KRP: ExTRI2; PMID 16037310
- FPGS: ExTRI2; PMID 32587478
- FST: HTRI; PMID 18226221
- FSTL3: ExTRI2; PMID 17395406
- FZD8: ExTRI2; PMID 28276104
- GABPB2: HTRI; PMID 18226221
- GALR1: ExTRI2; PMID 10430606
- GCG: ExTRI2; PMID 32771559
- GJB1: ExTRI2; PMID 1322820
- GJB6: ExTRI2; PMID 19047647
- GNB4: ExTRI2; PMID 37016382
- GNLY: ExTRI2; PMID 12460196
- GOT2: ExTRI2; PMID 29666362
- GPC4: ExTRI2; PMID 37492748
- GPR33: ExTRI2; PMID 20399748
- GPRIN1: ExTRI2; PMID 34805531
- GRIA2: ExTRI2; PMID 32488348
- GRM5: ExTRI2; PMID 12783878
- GSK3A: ExTRI2, TRRUST; PMID 11579131, 23547054
- GSR: ExTRI2; PMID 34848989
- GSTM1: ExTRI2; PMID 36303295
- GUCY1A1: ExTRI2; PMID 32374672
- GZMA: ExTRI2; PMID 12700414
- H19 (H19 imprinted maternally expressed transcript): ExTRI2; PMID 33979709, 36463340, 33093650
- HAX1: ExTRI2; PMID 19679660
- HDAC1: ExTRI2, TRRUST, TFactS, DoRothEA_A; PMID 23027620, 32528830
- HDAC11: ExTRI2; PMID 28584078
- HDAC3: ExTRI2; PMID 27371876
- HDAC4: ExTRI2; PMID 30057418
- HERC5: ExTRI2; PMID 15331633, 20590663
- HES5: ExTRI2; PMID 18354251
- HLA-DQA1: ExTRI2; PMID 8428769
- HMBOX1: ExTRI2; PMID 35222701
- HMGA1 (high mobility group AT-hook 1): ExTRI2; PMID 25572145
- HMGB2: ExTRI2; PMID 30119172
- HMGCS1: ExTRI2; PMID 34626855
- HPGD: ExTRI2; PMID 36721997
- HPGDS: ExTRI2; PMID 16704919
- HSP90AB1: ExTRI2; PMID 29254296
- ID2: ExTRI2; PMID 24860143
- IDH2: ExTRI2; PMID 36121916
- IDH3A: ExTRI2; PMID 28400269
- IFI27: ExTRI2; PMID 36232317
- IFIT5 (interferon induced protein with tetratricopeptide repeats 5): ExTRI2; PMID 25844669
- IFNGR2 (interferon gamma receptor 2): ExTRI2; PMID 16888033
- IFNL2: ExTRI2; PMID 36189352
- IFNL4: ExTRI2; PMID 26684959
- IGBP1: ExTRI2; PMID 24357726
- IGF2BP2: ExTRI2, TRRUST; PMID 17426251
- IGFBP1: ExTRI2; PMID 27315566
- IGFBP5: HTRI; PMID 18226221
- IGHD: ExTRI2; PMID 16799696, 22294636, 10931834
- IGKV2D-29: ExTRI2; PMID 17082635
- IL12RB1: ExTRI2; PMID 25919455
- IL13RA2: ExTRI2; PMID 29415988
- IL16: ExTRI2; PMID 16924235
- IL26: ExTRI2; PMID 29780024
- IL27RA: ExTRI2; PMID 36867577
- IL4I1: ExTRI2; PMID 30419821
- ING2: ExTRI2; PMID 19437536
- IQGAP2: ExTRI2; PMID 27401546
- ITGAX (integrin subunit alpha X): TRRUST; PMID 7678251
- ITPKC: ExTRI2; PMID 31083674
- JAG2: ExTRI2; PMID 10662552, 23690290
- JAK2: ExTRI2; PMID 22836752
- JAM2: ExTRI2; PMID 36867577
- JMJD8: ExTRI2; PMID 31152315
- KEAP1: ExTRI2; PMID 32768707
- KIF15: ExTRI2; PMID 33011740
- KIFBP (kinesin family binding protein): NTNU Curated; PMID 18727915
- KMT2A: ExTRI2; PMID 28733487
- KPNA3: ExTRI2; PMID 32320654
- LCN1: ExTRI2; PMID 9427546
- LDHA: ExTRI2; PMID 36121916, 25844669
- LHX2: ExTRI2; PMID 26952977
- LIFR: ExTRI2; PMID 20511707
- LIMK2: ExTRI2; PMID 31695759
- LINC-PINT: ExTRI2; PMID 34405442
- LINC00092: ExTRI2; PMID 33126385
- LIPC: ExTRI2; PMID 35252551
- LOXL1 (lysyl oxidase like 1): ExTRI2; PMID 30461130
- LY75: ExTRI2; PMID 25280001
- MAF: ExTRI2; PMID 32768707
- MAP1LC3B: ExTRI2; PMID 27073433, 29286074
- MAP2K3: ExTRI2; PMID 20223820
- MAP3K3: ExTRI2; PMID 30628663, 22214923, 31182739
- MCM8: ExTRI2; PMID 34131285
- MCU: ExTRI2; PMID 37163369
- ME2: ExTRI2; PMID 36121916
- MFN2: ExTRI2; PMID 29880838, 24610934
- MIA: HTRI; PMID 12665595
- MICB: ExTRI2; PMID 36754452
- MIPEP: ExTRI2; PMID 10783257
- MIR1286: ExTRI2; PMID 24418602
- MIR130B: ExTRI2; PMID 27391066
- MIR136: ExTRI2; PMID 26329426
- MIR216A: ExTRI2; PMID 33786633
- MIR219A1: ExTRI2; PMID 24418602
- MIR2467: ExTRI2; PMID 24418602
- MIR2909 (microRNA 2909): ExTRI2; PMID 30807577
- MIR3200: ExTRI2; PMID 24418602
- MIR361: ExTRI2; PMID 34216805
- MIR4287: ExTRI2; PMID 29806389
- MIR4454: ExTRI2; PMID 24418602
- MIR449C (microRNA 449c): ExTRI2; PMID 24418602
- MIR4525: ExTRI2; PMID 37175530
- MIR502: ExTRI2; PMID 24418602
- MIR518D: ExTRI2; PMID 33123597
- MIR526B (microRNA 526b): ExTRI2; PMID 25733698
- MIR744: ExTRI2; PMID 25692136
- MIR95: ExTRI2; PMID 29584810
- MR1: NTNU Curated; PMID 15494508
- MS4A2: ExTRI2; PMID 17210719
- MSH6: ExTRI2; PMID 11746986
- MST1R: NTNU Curated; PMID 18593918
- MTA2: ExTRI2; PMID 32816854
- MZB1: ExTRI2; PMID 35653494
- NCAPG: ExTRI2; PMID 32892947
- NF2: ExTRI2; PMID 26840621
- NFE2L3: ExTRI2; PMID 31693889
- NFIL3: ExTRI2; PMID 25280001
- NID1: ExTRI2; PMID 25844669
- NOL3: TFactS
- NOXO1: ExTRI2; PMID 30700829
- NPAS2: ExTRI2; PMID 30210560
- NR1H2: ExTRI2; PMID 10675617
- NR4A3: ExTRI2, HTRI; PMID 20018891, 16339277
- OAS3: ExTRI2; PMID 32892947
- ONECUT1: ExTRI2; PMID 37941991
- OPRL1: ExTRI2; PMID 30665329
- P2RY2: ExTRI2, GEREDB; PMID 19734210, 22742194
- PABPC1: ExTRI2; PMID 29254296
- PADI1: ExTRI2, HTRI; PMID 20596086
- PAX5: ExTRI2; PMID 22544702
- PC: ExTRI2; PMID 11425285
- PCDHAC2: ExTRI2; PMID 31083674
- PCGF2: ExTRI2; PMID 15470680
- PDAP1: ExTRI2; PMID 12003967
- PDCD11: ExTRI2; PMID 31056253
- PDIK1L: ExTRI2; PMID 29085386
- PDYN: ExTRI2; PMID 7968369
- PELP1: ExTRI2; PMID 34774800
- PGK1: ExTRI2; PMID 38136210
- PGLYRP3: ExTRI2; PMID 21176858
- PHOX2B: ExTRI2; PMID 25882494
- PIK3R2: ExTRI2; PMID 27182285
- PLK2: ExTRI2; PMID 36646704, 31902745
- PLK4: ExTRI2; PMID 23974100
- PMVK: ExTRI2; PMID 28208713
- PNOC (prepronociceptin): ExTRI2; PMID 30665329
- POLK: ExTRI2; PMID 16218959
- PPP1R15A: ExTRI2; PMID 16497877
- PPP2R1A: ExTRI2; PMID 21889517, 23555712
- PRDM9: ExTRI2; PMID 36005299
- PRDX2: ExTRI2; PMID 31536951
- PRKCB: ExTRI2; PMID 28115366
- PSG6: NTNU Curated; PMID 11673260
- PSMB10: ExTRI2, TRRUST; PMID 18694960
- PSMB4: ExTRI2; PMID 26439929
- PSMB8: ExTRI2; PMID 27650182
- PSMB9: ExTRI2, TRRUST; PMID 18694960, 27650182
- PSMD10: ExTRI2; PMID 32960116
- PSME2: ExTRI2; PMID 15944286
- PTP4A3: ExTRI2; PMID 36336860
- PTPN13: ExTRI2, TRRUST, DoRothEA_A; PMID 11696979, 16306044, 21176871, 20590663
- PWAR1: ExTRI2; PMID 21169414
- RAB23: ExTRI2; PMID 32096149
- RAC3: ExTRI2; PMID 24918060
- RALA (RAS like proto-oncogene A): ExTRI2; PMID 19726185
- RAN: ExTRI2; PMID 37392675
- RAP2B: ExTRI2; PMID 20719111
- RAPSN: ExTRI2, NTNU Curated; PMID 20720118
- RARB: ExTRI2; PMID 25628919
- RENBP: ExTRI2; PMID 32413483
- RGN: ExTRI2; PMID 25394676
- RGS1: ExTRI2, HTRI; PMID 20018891, 37840493
- RGS12: ExTRI2; PMID 32512384
- RGS20: HTRI; PMID 18226221
- RHBDF2: ExTRI2; PMID 33335915
- RHOH: ExTRI2; PMID 11861406
- RICTOR: ExTRI2; PMID 26500094
- RIPK4: ExTRI2; PMID 19818768
- ROBO1: ExTRI2; PMID 22772332, 26019213, 25947198
- RPS6KB1: ExTRI2; PMID 21799944
- RRAD: ExTRI2; PMID 30391675, 30419821
- RRM2: NTNU Curated; PMID 11978967
- RUNX1: ExTRI2; PMID 32664684, 19686049
- S100G: NTNU Curated; PMID 17825480
- S1PR3: ExTRI2; PMID 34661148
- S1PR5: ExTRI2; PMID 32606966
- SART3 (spliceosome associated factor 3, U4/U6 recycling protein): ExTRI2; PMID 15932879
- SAT1: ExTRI2; PMID 32995120
- SATB1: ExTRI2; PMID 31001272
- SECTM1: ExTRI2; PMID 21749909
- SELL: ExTRI2; PMID 35625673, 16792588
- SEMA6A: ExTRI2; PMID 36358633
- SERPINB4: ExTRI2; PMID 36791109
- SETD1A: ExTRI2; PMID 37821650
- SETD4: ExTRI2; PMID 31376731
- SETD6: ExTRI2; PMID 32228251
- SETD7: ExTRI2; PMID 20160011
- SFTPA2: TFactS
- SIRT2: ExTRI2; PMID 16211212
- SKA2: ExTRI2; PMID 30906829
- SKP1: ExTRI2; PMID 36592647
- SLC15A4: ExTRI2; PMID 24091983
- SLC1A5: ExTRI2; PMID 36176909
- SLC22A12: ExTRI2; PMID 31519697
- SLC24A1 (solute carrier family 24 member 1): ExTRI2; PMID 28813704
- SLC25A37: ExTRI2; PMID 29658079
- SLC2A5: ExTRI2; PMID 18466468
- SLC41A2: ExTRI2; PMID 29658079
- SLC6A4: ExTRI2; PMID 10673778, 9326263
- SLC9B2 (solute carrier family 9 member B2): ExTRI2; PMID 29658079
- SNRPN: ExTRI2; PMID 21525290
- SOX11: ExTRI2; PMID 35529852
- SPARC: ExTRI2; PMID 27216153
- SPECC1: ExTRI2; PMID 34858407
- STC2: HTRI; PMID 18226221
- STOM: ExTRI2; PMID 8825639
- SUCLA2: ExTRI2; PMID 28400269
- SVEP1: ExTRI2; PMID 22265959
- TAP2: ExTRI2, TRRUST; PMID 18694960, 27650182
- TAPBP: ExTRI2, TRRUST; PMID 18694960
- TBL1XR1: ExTRI2; PMID 29891112, 31876003
- TCF7: ExTRI2; PMID 35792753
- TCL1A: ExTRI2; PMID 16835233, 20590663
- TEK: ExTRI2; PMID 17053836, 22302838
- TES: ExTRI2; PMID 31853279
- TFDP1: ExTRI2; PMID 34658787, 37278925, 33093650
- TGFB3: ExTRI2; PMID 34117361
- THBS2: ExTRI2; PMID 9249061
- THRIL: ExTRI2; PMID 33979709
- TIPARP: ExTRI2; PMID 25828101
- TK1: ExTRI2; PMID 35578597
- TLR6: ExTRI2; PMID 32052443
- TLX2: ExTRI2; PMID 28813704
- TMED7: ExTRI2; PMID 24357726
- TMEM14A: ExTRI2; PMID 37839105
- TNFAIP8: ExTRI2; PMID 32995120
- TP53BP2: ExTRI2; PMID 22719951
- TP53INP1: ExTRI2; PMID 17039268
- TPP1: ExTRI2; PMID 25844669
- TRAPPC9: ExTRI2; PMID 15951441
- TRIM14: ExTRI2; PMID 31070748
- TRMT112: ExTRI2; PMID 33385400
- TRPV6: ExTRI2; PMID 34778726
- TSG101: ExTRI2; PMID 36124865
- TSR2: ExTRI2; PMID 21790011
- TSSK4: ExTRI2; PMID 34645797
- TUSC3: ExTRI2; PMID 26871953
- TXNDC12 (thioredoxin domain containing 12): ExTRI2; PMID 17333165
- TXNDC5: ExTRI2; PMID 28603283
- TXNRD1: ExTRI2; PMID 17514770
- UBE2L3: ExTRI2; PMID 24091983
- UBE2N: ExTRI2; PMID 25503582
- UBE2V1: ExTRI2; PMID 26887372
- UBR4: ExTRI2; PMID 37644565
- UCP3: ExTRI2; PMID 28214558
- USF1: ExTRI2; PMID 19686049
- USP10: ExTRI2; PMID 37436447
- USP13: ExTRI2; PMID 32228251
- USP50: ExTRI2; PMID 34976224
- VAV1: ExTRI2; PMID 27926862
- VAV2 (vav guanine nucleotide exchange factor 2): ExTRI2; PMID 27926862
- VAV3: ExTRI2; PMID 27926862
- VMP1: ExTRI2; PMID 35903524
- VOPP1: ExTRI2; PMID 19890957, 23243056
- WNT16: ExTRI2; PMID 32034308
- XCL1: ExTRI2; PMID 35792753
- XIST: ExTRI2; PMID 32947021
- ZBTB18: ExTRI2; PMID 30860376
- ZFAND2A: ExTRI2; PMID 19747488
- ZNF382: ExTRI2; PMID 27110300
- ZNF687: ExTRI2; PMID 36372390
